bisphenol A glucuronide
Rattus norvegicus, Comparative Toxicogenomics Database, MeSH C512161

Bisphenol A glucuronide binds to protein:
- Abcc2 (PMID 22552776)
